Risperidone
Homo sapiens, Comparative Toxicogenomics Database, MeSH D018967

Risperidone results in increased activity of protein:
- CASP3, CASP7 (PMID 22700542)

Risperidone binds to protein:
- DRD2 (PMID 10831489)
- HTR2A (PMID 7520908)

Risperidone results in increased expression of protein:
- INS (PMID 11927762)
- PRL (PMID 11048906)

Risperidone results in decreased activity of protein:
- ABCB1 (PMID 16810505)

Risperidone results in decreased expression of mRNA:
- CRH (PMID 16205782)

Risperidone affects the expression of protein:
- FSHB (PMID 18838228)

Risperidone results in increased expression of mRNA:
- HMGCR (PMID 17052361)

Risperidone results in increased secretion of protein:
- PRL (PMID 10084644)

Interactions in context:
- ABCB1 gene polymorphism affects the abundance of Risperidone (PMID 17541883, 18708991, 20563569)
- ABCB1 gene polymorphism affects the susceptibility to Risperidone (PMID 17054409)
- ABCB1 protein affects the abundance of Risperidone (PMID 17541883, 18708991, 20563569)
- ABCB1 protein affects the susceptibility to Risperidone (PMID 17054409)
- ABCB1 protein results in increased susceptibility to Risperidone (PMID 19997080)
- ABCB1 protein results in increased transport of Risperidone (PMID 22691713)
- Risperidone inhibits the reaction [ABCB1 protein results in decreased export of Doxorubicin] (PMID 16936711)
- Risperidone inhibits the reaction [ABCG2 protein results in increased transport of Mitoxantrone] (PMID 18834354)
- Risperidone inhibits the reaction [ABCG2 protein results in increased uptake of estrone sulfate] (PMID 18834354)
- BDNF gene polymorphism affects the reaction [Risperidone results in increased expression of PRL protein] (PMID 19997080)
- Palmitic Acid promotes the reaction [Risperidone results in increased activity of CASP3 protein] (PMID 22700542)
- Palmitic Acid promotes the reaction [Risperidone results in increased activity of CASP7 protein] (PMID 22700542)
- CYP2D6 gene polymorphism affects the abundance of Risperidone (PMID 17541883, 18708991, 20332423)
- CYP2D6 gene polymorphism affects the metabolism of and affects the abundance of Risperidone (PMID 10639689)
- CYP2D6 gene polymorphism affects the metabolism of Risperidone (PMID 18708991, 19387994, 20563569)
- CYP2D6 gene polymorphism affects the susceptibility to Risperidone (PMID 23609392)
- CYP2D6 gene polymorphism results in decreased hydroxylation of Risperidone (PMID 15565299)
- CYP2D6 gene polymorphism results in decreased metabolism of Risperidone (PMID 17541883)
- CYP2D6 protein affects the abundance of Risperidone (PMID 15089809, 17541883, 18708991)
- CYP2D6 protein affects the metabolism of and affects the abundance of Risperidone (PMID 10639689, 15260906)
- CYP2D6 protein affects the metabolism of Risperidone (PMID 15669884)
- CYP2D6 protein polymorphism affects the susceptibility to Risperidone (PMID 15669884)
- CYP2D6 protein results in increased metabolism of Risperidone (PMID 16044105, 17224713, 17541883)
- CYP2D6 protein results in increased susceptibility to Risperidone (PMID 23609392)
- CYP3A4 gene polymorphism affects the susceptibility to Risperidone (PMID 19395426)
- CYP3A4 protein affects the susceptibility to Risperidone (PMID 19395426)
- N-Methyl-3,4-methylenedioxyamphetamine inhibits the reaction [Risperidone promotes the reaction [NR1I2 protein results in increased expression of CYP3A4 mRNA]] (PMID 21402137)
- Risperidone promotes the reaction [NR1I2 protein results in increased expression of CYP3A4 mRNA] (PMID 21402137)
- CYP3A5 gene polymorphism affects the abundance of Risperidone (PMID 20332423)
- CYP3A5 protein affects the abundance of Risperidone (PMID 20332423)
- CYP3A5 protein results in increased metabolism of Risperidone (PMID 18708991)
- DRD2 gene polymorphism affects the susceptibility to Risperidone (PMID 21869689)
- DRD2 gene polymorphism results in increased susceptibility to Risperidone (PMID 19339912)
- DRD2 gene SNP results in increased susceptibility to Risperidone (PMID 20375926)
- DRD2 protein results in increased susceptibility to Risperidone (PMID 21869689)
- Risperidone binds to and results in decreased activity of DRD2 protein (PMID 19910723)
- DRD3 gene SNP results in increased susceptibility to Risperidone (PMID 19506579)
- DRD3 protein results in increased susceptibility to Risperidone (PMID 19997080)
- HTR2A gene polymorphism affects the reaction [Risperidone results in increased expression of PRL protein] (PMID 19997080)
- HTR2A gene SNP results in increased susceptibility to Risperidone (PMID 16314884)
- HTR2A protein affects the susceptibility to Risperidone (PMID 16314884)
- HTR2A protein results in increased susceptibility to Risperidone (PMID 19997080)
- Risperidone binds to and results in decreased activity of HTR2A protein (PMID 16314884)
- HTR2C gene polymorphism affects the reaction [Risperidone results in increased expression of PRL protein] (PMID 19997080)
- HTR2C gene polymorphism affects the susceptibility to Risperidone (PMID 19142101)
- HTR2C protein affects the susceptibility to Risperidone (PMID 19142101)
- HTR2C protein results in increased susceptibility to Risperidone (PMID 19997080)
- HTR6 gene polymorphism affects the reaction [Risperidone results in increased expression of PRL protein] (PMID 19997080)
- 2-((2-(dimethylamino)ethyl)thio)-3-phenylquinoline inhibits the reaction [Risperidone binds to and results in decreased activity of HTR7 protein] (PMID 20827463)
- Clozapine inhibits the reaction [Risperidone binds to and results in decreased activity of HTR7 protein] (PMID 20827463)
- Cyproheptadine inhibits the reaction [Risperidone binds to and results in decreased activity of HTR7 protein] (PMID 20827463)
- mesulergine inhibits the reaction [Risperidone binds to and results in decreased activity of HTR7 protein] (PMID 20827463)
- Mianserin inhibits the reaction [Risperidone binds to and results in decreased activity of HTR7 protein] (PMID 20827463)
- Risperidone binds to and results in decreased activity of HTR7 protein (PMID 18996971, 19509219, 20827463)
- [Risperidone binds to and results in decreased activity of HTR7 protein] inhibits the reaction [Colforsin results in increased abundance of Cyclic AMP] (PMID 19509219)
- SB 269970 inhibits the reaction [Risperidone binds to and results in decreased activity of HTR7 protein] (PMID 20827463)
- Risperidone results in increased expression of [INHA protein binds to INHBB protein] (PMID 18838228)
- Risperidone inhibits the reaction [KCNH2 protein results in increased transport of Thallium] (PMID 21158687)
- MAOA gene polymorphism affects the susceptibility to Risperidone (PMID 22544010)
- MAOA protein results in increased susceptibility to Risperidone (PMID 22544010)
- Aripiprazole inhibits the reaction [Risperidone results in increased secretion of PRL protein] (PMID 19653986, 19906340, 20814333)
- [Risperidone co-treated with Clozapine] results in increased expression of PRL protein (PMID 18562423)
- SNAP25 gene SNP affects the susceptibility to Risperidone (PMID 15823421)

Effects on cell and tissue processes:
- [Clozapine results in decreased xenobiotic metabolic process] which results in decreased export of Risperidone, in Caco-2 Cells (PMID 33957192)
- [Clozapine results in decreased xenobiotic metabolic process] which results in decreased hydroxylation of Risperidone, in Microsomes, Liver (PMID 33957192)
